EC 6.4.1.6: acetone carboxylase

Class: Ligases (EC 6.-.-.-) > Forming carbon-carbon bonds (EC 6.4.-.-) > Forming carbon-carbon bonds (EC 6.4.1.-)
Reaction catalysed:
- butan-2-one + hydrogencarbonate + 2 ATP + 3 H2O = 3-oxopentanoate + 2 AMP + 4 phosphate + 4 H(+)
Rhea reactions: acetone + hydrogencarbonate + 2 ATP + 3 H2O = acetoacetate + 2 AMP + 4 phosphate + 4 H(+) (RHEA:18385); butan-2-one + hydrogencarbonate + 2 ATP + 3 H2O = 3-oxopentanoate + 2 AMP + 4 phosphate + 4 H(+) (RHEA:65292)
Comments:
- The enzyme from Xanthobacter sp. strain Py2 also carboxylates butan-2-one to 3-oxopentanoate.
Cofactors recorded on its proteins: Fe cation (3), Mg(2+) (3), Zn(2+) (3)

Swiss-Prot proteins (3 in 1 organisms):
- Xanthobacter versatilis: acxA (Q8RM04), acxB (Q8RM03), acxC (Q8RM02)
